Relations of Homo sapiens RNU6-583P in Comparative Toxicogenomics Database, through Pathway Commons

RNU6-583P is affected by sodium arsenite [PMID 34032870].